Reaction: H(+) (MNXM1) + N-hydroxy-L-phenylalanine (MNXM2702) + O2 (MNXM735438) + NADPH (MNXM738702) = N,N-dihydroxy-L-phenylalanine (MNXM2695) + NADP(+) (MNXM5) + H2O (WATER)
Mass and charge balanced.
Compounds:
- H(+) (MNXM1; mnx:PROTON), H, charge 1, SMILES [H+]
- N-hydroxy-L-phenylalanine (MNXM2702; chebi:58726), C9H10NO3, charge -1, SMILES O=C([O-])[C@H](CC1=CC=CC=C1)NO
- O2 (MNXM735438; chebi:15379), O2, charge 0, SMILES O=O
- NADPH (MNXM738702; chebi:57783), C21H26N7O17P3, charge -4, SMILES NC(=O)C1=CN([C@@H]2O[C@H](COP(=O)([O-])OP(=O)([O-])OC[C@H]3O[C@@H](N4C=NC5=C4N=CN=C5N)[C@H](OP(=O)([O-])[O-])[C@@H]3O)[C@@H](O)[C@H]2O)C=CC1
- N,N-dihydroxy-L-phenylalanine (MNXM2695; chebi:58727), C9H10NO4, charge -1, SMILES O=C([O-])[C@H](CC1=CC=CC=C1)N(O)O
- NADP(+) (MNXM5; chebi:58349), C21H25N7O17P3, charge -3, SMILES NC(=O)C1=CC=C[N+]([C@@H]2O[C@H](COP(=O)([O-])OP(=O)([O-])OC[C@H]3O[C@@H](N4C=NC5=C4N=CN=C5N)[C@H](OP(=O)([O-])[O-])[C@@H]3O)[C@@H](O)[C@H]2O)=C1
- H2O (WATER; mnx:WATER), H2O, charge 0, SMILES [H]O[H]

The same reaction in each source database:
- ModelSEED: NADPH + O2 + H+ + N-Hydroxy-L-phenylalanine = H2O + NADP + N,N-Dihydroxy-L-phenylalanine

Names: N-hydroxy-L-phenylalanine,NADPH:oxygen oxidoreductase (N-hydroxylating); CYP79A2; L-phenylalanine,NADPH:oxygen oxidoreductase (N-hydroxylating); N-hydroxy-L-phenylalanine N-monooxygenase; R09580; phenylalanine N-hydroxylase
EC numbers: 1.14.13.124 (Transferred entry: 1.14.14.40)
Source identifiers: ModelSEED rxn16424
MetaNetX MNXR173765
